Organisms with evidence: Solanum habrochaites, Solanum lycopersicum, Mesembryanthemum crystallinum, Oryza sativa Japonica Group, Catharanthus roseus
Source: MetaCyc

Reactions in order:
1. S-adenosyl-L-methionine + myricetin => 7-O-methylmyricetin + S-adenosyl-L-homocysteine (EC 2.1.1.-)
   enzyme: myricetin 7-O-methyltransferase [Solanum habrochaites], encoded by MOMT2 (F2YTN5)
2. S-adenosyl-L-methionine + 7-O-methylmyricetin => 3,7-dimethylmyricetin + S-adenosyl-L-homocysteine + H+ (EC 2.1.1.-)
   enzyme: 7-O-methylmyricetin 3-O-methyltransferase, gene not recorded
3. S-adenosyl-L-methionine + myricetin => 3-O-methylmyricetin + S-adenosyl-L-homocysteine (EC 2.1.1.-)
   enzyme: myricetin 3-O-methyltransferase, gene not recorded (protein flavonol 3-O-methyltransferase)
   enzyme: myricetin 3-O-methyltransferase [Solanum lycopersicum], encoded by MOMT3
   enzyme: myricetin 3-O-methyltransferase [Solanum habrochaites], encoded by MOMT3
4. S-adenosyl-L-methionine + 3-O-methylmyricetin => 3,7-dimethylmyricetin + S-adenosyl-L-homocysteine + H+ (EC 2.1.1.-)
   enzyme: 3-O-methylmyricetin 7-O-methyltransferase, gene not recorded
5. S-adenosyl-L-methionine + 3,7-dimethylmyricetin => 3,7,3'-trimethylmyricetin + S-adenosyl-L-homocysteine + H+ (EC 2.1.1.-)
   enzyme: 3,7-dimethylmyricetin 3'-O-methyltransferase, gene not recorded
   follows step 2
6. S-adenosyl-L-methionine + 3,7,3'-trimethylmyricetin => 3,7,3',5'-tetramethylmyricetin + S-adenosyl-L-homocysteine + H+ (EC 2.1.1.-)
   enzyme: 3,7,3'-trimethylmyricetin 5'-O-methyltransferase, gene not recorded
7. S-adenosyl-L-methionine + 3,7,3',5'-tetramethylmyricetin => 3,7,3',4',5'-pentamethylmyricetin + S-adenosyl-L-homocysteine + H+ (EC 2.1.1.-)
   enzyme: 3,7,3',5'-tetramethylmyricetin 4'-methyltransferase, gene not recorded
8. S-adenosyl-L-methionine + myricetin => H+ + laricitrin + S-adenosyl-L-homocysteine (EC 2.1.1.267)
   enzyme: myricetin 3'-O-methyltransferase [Mesembryanthemum crystallinum], encoded by PFOMT (Q6YI95); activated by Zn2+, Ca2+, Co2+, Mg2+; inhibited by Cu2+
   enzyme: myricetin 3'-O-methyltransferase [Oryza sativa], encoded by ROMT-9 (Os08g0157500)
   enzyme: myricetin 3'-O-methyltransferase [Oryza sativa], encoded by ROMT-15 (Os08g0498100); cofactors: Mg2+
   enzyme: myricetin 3'-O-methyltransferase [Solanum habrochaites], encoded by MOMT1 (F2YTN4)
   enzyme: myricetin O-methyltransferase [Catharanthus roseus], encoded by CrOMT2 (Q8GSN1)
9. S-adenosyl-L-methionine + laricitrin => syringetin + S-adenosyl-L-homocysteine + H+ (EC 2.1.1.267)
   enzyme: laricitrin 5'-O-methyltransferase [Solanum habrochaites], encoded by MOMT1 (F2YTN4)
   enzyme: laricitrin 5'-O-methyltransferase [Oryza sativa], encoded by ROMT-15 (Os08g0498100); cofactors: Mg2+
   enzyme: laricitrin 5'-O-methyltransferase [Mesembryanthemum crystallinum], encoded by PFOMT (Q6YI95); activated by Zn2+, Ca2+, Co2+, Mg2+; inhibited by Cu2+
   enzyme: laricitrin O-methyltransferase [Catharanthus roseus], encoded by CrOMT2 (Q8GSN1)
10. S-adenosyl-L-methionine + syringetin => 3',4',5'-trimethylmyricetin + S-adenosyl-L-homocysteine (EC 2.1.1.-)
   enzyme: syringetin 4'-O-methyltransferase, gene not recorded
11. S-adenosyl-L-methionine + laricitrin => H+ + 3',4'-dimethylmyricetin + S-adenosyl-L-homocysteine (EC 2.1.1.-)
   enzyme: laricitrin 4'-O-methyltransferase [Solanum habrochaites], encoded by MOMT2 (F2YTN5)
   follows step 8
12. S-adenosyl-L-methionine + 3',4'-dimethylmyricetin => 3',4',5'-trimethylmyricetin + S-adenosyl-L-homocysteine (EC 2.1.1.-)
   enzyme: 3',4'-dimethylmyricetin 5'-O-methyltransferase, gene not recorded
13. S-adenosyl-L-methionine + 3',4',5'-trimethylmyricetin => 7,3',4',5'-tetramethylmyricetin + S-adenosyl-L-homocysteine + H+ (EC 2.1.1.-)
   enzyme: 3',4',5'-trimethylmyricetin 7-O-methyltransferase [Solanum habrochaites], encoded by MOMT2 (F2YTN5)
   follows step 10
14. S-adenosyl-L-methionine + 3',4',5'-trimethylmyricetin => 3,3',4',5'-tetramethylmyricetin + S-adenosyl-L-homocysteine + H+ (EC 2.1.1.-)
   enzyme: 3',4',5'-trimethylmyricetin 3-O-methyltransferase, gene not recorded (protein flavonol 3-O-methyltransferase)
   enzyme: 3',4',5'-trimethylmyricetin 3-O-methyltransferase [Solanum lycopersicum], encoded by MOMT3
   follows step 10, 12
15. S-adenosyl-L-methionine + syringetin => 7,3',5'-trimethylmyricetin + S-adenosyl-L-homocysteine (EC 2.1.1.-)
   enzyme: syringetin 7-O-methyltransferase [Solanum habrochaites], encoded by MOMT2 (F2YTN5)
   follows step 9
16. S-adenosyl-L-methionine + syringetin => 3,3',5'-trimethylmyricetin + S-adenosyl-L-homocysteine (EC 2.1.1.-)
   enzyme: syringetin 3-O-methyltransferase, gene not recorded (protein flavonol 3-O-methyltransferase)
   enzyme: syringetin 3-O-methyltransferase [Solanum lycopersicum], encoded by MOMT3
   enzyme: syringetin 3-O-methyltransferase [Solanum habrochaites], encoded by MOMT3
   follows step 9
17. S-adenosyl-L-methionine + 7-O-methylmyricetin => 7,4'-dimethylmyricetin + S-adenosyl-L-homocysteine + H+ (EC 2.1.1.-)
   enzyme: 7-methylmyricetin 4'-O-methyltransferase [Solanum habrochaites], encoded by MOMT2 (F2YTN5)
   follows step 1
18. S-adenosyl-L-methionine + laricitrin => H+ + 3,3'-dimethylmyricetin + S-adenosyl-L-homocysteine (EC 2.1.1.-)
   enzyme: 3'-methylmyricetin 3-O-methyltransferase, gene not recorded (protein flavonol 3-O-methyltransferase)
   enzyme: laricitrin 3-O-methyltransferase, gene not recorded (protein flavonol 3-O-methyltransferase)
   enzyme: 3'-methylmyricetin 3-O-methyltransferase [Solanum lycopersicum], encoded by MOMT3
   enzyme: 3'-methylmyricetin 3-O-methyltransferase [Solanum habrochaites], encoded by MOMT3
   follows step 8

Genes (7): MOMT2, MOMT3, PFOMT, ROMT-9, ROMT-15, MOMT1, CrOMT2

Pathway name: polymethylated myricetin biosynthesis (tomato)

Identifier: PWY-7160
Pathway class: Flavonol Biosynthesis
Linked pathways: myricetin -> flavonol biosynthesis
Expected taxonomic range: Gunneridae
Expected taxonomic range: Gunneridae
